Ligand: PRSS3
Organism: Homo sapiens
Protein name: Trypsin-3

Receptors in cell-cell communication lists:
- F2R (Proteinase-activated receptor 1): listed by CellChatDB (via LIANA), CellChatDB v2, LIANA consensus, NicheNet v2, OmniPath ligrecextra; PARs signalling; secreted signaling; KEGG: hsa04080; stimulation
- F2RL1 (Proteinase-activated receptor 2): listed by CellChatDB (via LIANA), CellChatDB v2, LIANA consensus, NicheNet v2, OmniPath ligrecextra; PARs signalling; secreted signaling; KEGG: hsa04080; stimulation; PMID 10978167
- F2RL2 (Proteinase-activated receptor 3): listed by CellChatDB (via LIANA), CellChatDB v2, LIANA consensus, NicheNet v2, OmniPath ligrecextra; PARs signalling; secreted signaling; KEGG: hsa04080; stimulation
- F2RL3 (Proteinase-activated receptor 4): listed by CellChatDB (via LIANA), CellChatDB v2, LIANA consensus, NicheNet v2, OmniPath ligrecextra; PARs signalling; secreted signaling; KEGG: hsa04080; stimulation
- PARD3 (Partitioning defective 3 homolog): listed by CellChatDB (via LIANA), CellChatDB v2, LIANA consensus, OmniPath ligrecextra; PARs signalling; secreted signaling; KEGG: hsa04080; stimulation